Thiobarbituric Acid Reactive Substances (part 2 of 3)
Rattus norvegicus, Comparative Toxicogenomics Database, MeSH D017392

- plumbagin inhibits the reaction [[Doxorubicin affects lipid catabolic process] which results in increased abundance of Thiobarbituric Acid Reactive Substances], in Heart (PMID 32691977)
- [potassium bromate affects lipid catabolic process] which results in increased abundance of Thiobarbituric Acid Reactive Substances, in Kidney (PMID 33219891)
- purpurin anthraquinone inhibits the reaction [[[lipopolysaccharide, Escherichia coli O111 B4 co-treated with Galactosamine] affects lipid catabolic process] which results in increased abundance of Thiobarbituric Acid Reactive Substances], in Kidney (PMID 35838105)
- purpurin anthraquinone inhibits the reaction [[[lipopolysaccharide, Escherichia coli O111 B4 co-treated with Galactosamine] affects lipid catabolic process] which results in increased abundance of Thiobarbituric Acid Reactive Substances], in Liver (PMID 35838105)
- purpurin anthraquinone inhibits the reaction [[[lipopolysaccharide, Escherichia coli O111 B4 co-treated with Galactosamine] affects lipid catabolic process] which results in increased abundance of Thiobarbituric Acid Reactive Substances], in Liver, Microsomes (PMID 35838105)
- Quercetin inhibits the reaction [[[ammonium ferrous sulfate co-treated with Ascorbic Acid] affects lipid catabolic process] which results in increased abundance of Thiobarbituric Acid Reactive Substances], in Liver, Mitochondria (PMID 24026541)
- robustaside B inhibits the reaction [[[ammonium ferrous sulfate co-treated with Ascorbic Acid] affects lipid catabolic process] which results in increased abundance of Thiobarbituric Acid Reactive Substances], in Liver, Mitochondria (PMID 24026541)
- [Rotenone affects lipid catabolic process] which results in increased abundance of Thiobarbituric Acid Reactive Substances, in Corpus Striatum (PMID 33279658)
- sinapinic acid inhibits the reaction [[Isoproterenol affects lipid catabolic process] which results in increased abundance of Thiobarbituric Acid Reactive Substances], in Heart, Mitochondria (PMID 32627257)
- [sodium arsenite affects lipid catabolic process] which results in increased abundance of Thiobarbituric Acid Reactive Substances, in Serum (PMID 32474354)
- [sodium arsenite affects lipid catabolic process] which results in increased abundance of Thiobarbituric Acid Reactive Substances, in Urinary Bladder (PMID 32474354)
- [[sodium arsenite results in increased abundance of Arsenic] which affects lipid catabolic process] which results in increased abundance of Thiobarbituric Acid Reactive Substances, in Kidney (PMID 33026618)
- [[sodium arsenite results in increased abundance of Arsenic] which affects lipid catabolic process] which results in increased abundance of Thiobarbituric Acid Reactive Substances, in Liver (PMID 33026618)
- [Sodium Benzoate affects lipid catabolic process] which results in increased abundance of Thiobarbituric Acid Reactive Substances, in Testis (PMID 32911041)
- Squalene inhibits the reaction [[potassium bromate affects lipid catabolic process] which results in increased abundance of Thiobarbituric Acid Reactive Substances], in Kidney (PMID 33219891)
- [Streptozocin affects lipid catabolic process] which results in increased abundance of Thiobarbituric Acid Reactive Substances, in Plasma (PMID 33724628)
- [Streptozocin affects lipid catabolic process] which results in increased abundance of Thiobarbituric Acid Reactive Substances, in Pancreas (PMID 33724628)
- [tembotrione affects lipid catabolic process] which results in increased abundance of Thiobarbituric Acid Reactive Substances, in Plasma (PMID 34627991)
- [tembotrione affects lipid catabolic process] which results in increased abundance of Thiobarbituric Acid Reactive Substances, in Liver (PMID 34627991)
- [tert-Butylhydroperoxide affects lipid catabolic process] which results in increased abundance of Thiobarbituric Acid Reactive Substances, in Jejunum (PMID 34303734)
- withaferin A inhibits the reaction [[Cholesterol, Dietary affects lipid catabolic process] which results in increased abundance of Thiobarbituric Acid Reactive Substances], in Serum (PMID 35734936)
- zingerone inhibits the reaction [[9,10-Dimethyl-1,2-benzanthracene results in increased lipid catabolic process] which results in increased abundance of Thiobarbituric Acid Reactive Substances], in Plasma (PMID 31476248)
- zingerone inhibits the reaction [[9,10-Dimethyl-1,2-benzanthracene results in increased lipid catabolic process] which results in increased abundance of Thiobarbituric Acid Reactive Substances], in Mammary Glands, Animal (PMID 31476248)
- [1,2-Dimethylhydrazine results in increased lipid oxidation] which results in increased abundance of Thiobarbituric Acid Reactive Substances, in Serum (PMID 29999212)
- [1,2-Dimethylhydrazine results in increased lipid oxidation] which results in increased abundance of Thiobarbituric Acid Reactive Substances, in Colon (PMID 29999212)
- [2,2'-azobis(2-amidinopropane) results in increased lipid oxidation] which results in increased abundance of Thiobarbituric Acid Reactive Substances, in Brain, Subcellular Fractions (PMID 26785345)
- [2,2'-azobis(2-amidinopropane) results in increased lipid oxidation] which results in increased abundance of Thiobarbituric Acid Reactive Substances, in Liver, Subcellular Fractions (PMID 26785345)
- 2,3,5-trimethyl-6-(12-hydroxy-5,10-dodecadiynyl)-1,4-benzoquinone inhibits the reaction [[[ferrous chloride co-treated with Ascorbic Acid] results in increased lipid oxidation] which results in increased abundance of Thiobarbituric Acid Reactive Substances], in Brain, Subcellular Fractions (PMID 23238474)
- [2,3-dimethoxy-1,4-naphthoquinone results in increased lipid oxidation] which results in increased abundance of Thiobarbituric Acid Reactive Substances, in Liver (PMID 20803752)
- 3,3',5',5,7-pentahydroflavanone inhibits the reaction [[Dietary Fats results in increased lipid oxidation] which results in increased abundance of Thiobarbituric Acid Reactive Substances], in Serum (PMID 30372826)
- 3,5-dihydroxy-4'-methoxystilbene inhibits the reaction [[iron(II)-ascorbic acid complex results in increased lipid oxidation] which results in increased abundance of Thiobarbituric Acid Reactive Substances], in Microsomes, Liver (PMID 11316812)
- 3,5-dimethoxy-4'-hydroxystilbene inhibits the reaction [[iron(II)-ascorbic acid complex results in increased lipid oxidation] which results in increased abundance of Thiobarbituric Acid Reactive Substances], in Microsomes, Liver (PMID 11316812)
- [4,4'-bisphenol F results in increased lipid oxidation] which results in increased abundance of Thiobarbituric Acid Reactive Substances, in Testis (PMID 29940534)
- [6-hydroxy-5-((p- sulfophenyl)azo)-2-naphthalenesulfonic acid disodium salt results in increased lipid oxidation] which results in increased abundance of Thiobarbituric Acid Reactive Substances, in Frontal Lobe (PMID 38489857)
- [6-hydroxy-5-((p- sulfophenyl)azo)-2-naphthalenesulfonic acid disodium salt results in increased lipid oxidation] which results in increased abundance of Thiobarbituric Acid Reactive Substances, in Hippocampus (PMID 38489857)
- [6-hydroxy-5-((p- sulfophenyl)azo)-2-naphthalenesulfonic acid disodium salt results in increased lipid oxidation] which results in increased abundance of Thiobarbituric Acid Reactive Substances, in Cerebellum (PMID 38489857)
- Acetylcysteine inhibits the reaction [[Dichlorvos results in increased lipid oxidation] which results in increased abundance of Thiobarbituric Acid Reactive Substances], in Liver, Hepatocytes, Cells, Cultured (PMID 29143438)
- Acetylcysteine inhibits the reaction [[Fenitrothion results in increased lipid oxidation] which results in increased abundance of Thiobarbituric Acid Reactive Substances], in Brain (PMID 30639957)
- Acetylcysteine inhibits the reaction [[Fenitrothion results in increased lipid oxidation] which results in increased abundance of Thiobarbituric Acid Reactive Substances], in Liver (PMID 30639957)
- Acetylcysteine inhibits the reaction [[Fenitrothion results in increased lipid oxidation] which results in increased abundance of Thiobarbituric Acid Reactive Substances], in Kidney (PMID 30639957)
- [Acetylcysteine results in decreased lipid oxidation] which results in decreased abundance of Thiobarbituric Acid Reactive Substances, in Serum (PMID 23183129)
- alpha-pinene inhibits the reaction [[Isoproterenol results in increased lipid oxidation] which results in increased abundance of Thiobarbituric Acid Reactive Substances], in Plasma (PMID 32602371)
- alpha-pinene inhibits the reaction [[Isoproterenol results in increased lipid oxidation] which results in increased abundance of Thiobarbituric Acid Reactive Substances], in Heart (PMID 32602371)
- alpha-Tocopherol inhibits the reaction [[Nerve Growth Factors deficiency results in increased lipid oxidation] which results in increased abundance of Thiobarbituric Acid Reactive Substances], in Hippocampus, Neurons, Cells, Cultured (PMID 10428045)
- alpha-Tocopherol inhibits the reaction [[Sodium Fluoride results in increased lipid oxidation] which results in increased abundance of Thiobarbituric Acid Reactive Substances], in Spermatozoa (PMID 21089161)
- [amyloid beta-protein (1-42) results in increased lipid oxidation] which results in increased abundance of Thiobarbituric Acid Reactive Substances, in Hippocampus (PMID 35868426)
- Apigenin inhibits the reaction [[Isoproterenol results in increased lipid oxidation] which results in increased abundance of Thiobarbituric Acid Reactive Substances], in Myoblasts, Cardiac, Cell Line (PMID 30152906)
- aromadedrin inhibits the reaction [[Dietary Fats results in increased lipid oxidation] which results in increased abundance of Thiobarbituric Acid Reactive Substances], in Serum (PMID 30372826)
- aromadendrin 3-O-beta-D-glucopyranoside inhibits the reaction [[Dietary Fats results in increased lipid oxidation] which results in increased abundance of Thiobarbituric Acid Reactive Substances], in Serum (PMID 30372826)
- [Arsenic results in increased lipid oxidation] which results in increased abundance of Thiobarbituric Acid Reactive Substances, in Mitochondria, Liver (PMID 24295472)
- [Arsenic results in increased lipid oxidation] which results in increased abundance of Thiobarbituric Acid Reactive Substances, in Kidney (PMID 24348802)
- [Arsenic results in increased lipid oxidation] which results in increased abundance of Thiobarbituric Acid Reactive Substances, in Liver (PMID 25062976, 36850985)
- [Arsenic Trioxide results in increased lipid oxidation] which results in increased abundance of Thiobarbituric Acid Reactive Substances, in Heart (PMID 28494415)
- Ascorbic Acid inhibits the reaction [[Arsenic results in increased lipid oxidation] which results in increased abundance of Thiobarbituric Acid Reactive Substances], in Mitochondria, Liver (PMID 24295472)
- Ascorbic Acid inhibits the reaction [[Fructose results in increased lipid oxidation] which results in increased abundance of Thiobarbituric Acid Reactive Substances], in Jejunum (PMID 31005848)
- asiatic acid inhibits the reaction [[Streptozocin affects lipid oxidation] which results in increased abundance of Thiobarbituric Acid Reactive Substances], in Plasma (PMID 26286522)
- Atorvastatin inhibits the reaction [[Streptozocin results in increased lipid oxidation] which results in increased abundance of Thiobarbituric Acid Reactive Substances], in Eye (PMID 30657622)
- baicalein inhibits the reaction [[[ferrous chloride co-treated with Ascorbic Acid] results in increased lipid oxidation] which results in increased abundance of Thiobarbituric Acid Reactive Substances], in Brain, Subcellular Fractions (PMID 23238474)
- [basil oil affects lipid oxidation] which results in decreased abundance of Thiobarbituric Acid Reactive Substances, in Liver (PMID 35126122)
- basil oil inhibits the reaction [[cyfluthrin affects lipid oxidation] which results in increased abundance of Thiobarbituric Acid Reactive Substances], in Liver (PMID 35126122)
- [Benzo(a)pyrene results in increased lipid oxidation] which results in increased abundance of Thiobarbituric Acid Reactive Substances, in Testis (PMID 31568845)
- bisabolol inhibits the reaction [[Isoproterenol results in increased lipid oxidation] which results in increased abundance of Thiobarbituric Acid Reactive Substances], in Plasma (PMID 30088836)
- bisphenol A diglycidyl ether inhibits the reaction [estradiol 3-benzoate inhibits the reaction [[[Oxygen deficiency co-treated with Blood Glucose deficiency] results in increased lipid oxidation] which results in increased abundance of Thiobarbituric Acid Reactive Substances]], in Kidney (PMID 27363640)
- bisphenol A promotes the reaction [[NG-Nitroarginine Methyl Ester results in increased lipid oxidation] which results in increased abundance of Thiobarbituric Acid Reactive Substances], in Serum (PMID 34797181)
- bisphenol A promotes the reaction [[NG-Nitroarginine Methyl Ester results in increased lipid oxidation] which results in increased abundance of Thiobarbituric Acid Reactive Substances], in Aorta (PMID 34797181)
- bisphenol A promotes the reaction [[NG-Nitroarginine Methyl Ester results in increased lipid oxidation] which results in increased abundance of Thiobarbituric Acid Reactive Substances], in Heart (PMID 34797181)
- bisphenol A promotes the reaction [[NG-Nitroarginine Methyl Ester results in increased lipid oxidation] which results in increased abundance of Thiobarbituric Acid Reactive Substances], in Liver (PMID 34797181)
- bisphenol A promotes the reaction [[NG-Nitroarginine Methyl Ester results in increased lipid oxidation] which results in increased abundance of Thiobarbituric Acid Reactive Substances], in Kidney (PMID 34797181)
- [bisphenol A results in increased lipid oxidation] which results in increased abundance of Thiobarbituric Acid Reactive Substances, in Testis (PMID 29940534)
- [bisphenol B results in increased lipid oxidation] which results in increased abundance of Thiobarbituric Acid Reactive Substances, in Testis (PMID 29940534)
- [bisphenol S results in increased lipid oxidation] which results in increased abundance of Thiobarbituric Acid Reactive Substances, in Testis (PMID 29940534)
- Butyric Acid inhibits the reaction [[sodium arsenite results in increased lipid oxidation] which results in increased abundance of Thiobarbituric Acid Reactive Substances], in Brain (PMID 23921152)
- BW B70C inhibits the reaction [[[ferrous chloride co-treated with Ascorbic Acid] results in increased lipid oxidation] which results in increased abundance of Thiobarbituric Acid Reactive Substances], in Brain, Subcellular Fractions (PMID 23238474)
- [[Cadmium Chloride results in increased abundance of Cadmium] which affects lipid oxidation] which results in increased abundance of Thiobarbituric Acid Reactive Substances, in Plasma (PMID 26089033)
- [Cadmium Chloride results in increased lipid oxidation] which results in increased abundance of Thiobarbituric Acid Reactive Substances, in Cerebellum (PMID 30506660)
- [Cadmium results in increased lipid oxidation] which results in increased abundance of Thiobarbituric Acid Reactive Substances, in Kidney Tubules, Proximal, Cell Line, Transformed (PMID 38289529)
- [Carbon Tetrachloride results in increased lipid oxidation] which results in increased abundance of Thiobarbituric Acid Reactive Substances, in Kidney (PMID 24975872)
- carvacrol inhibits the reaction [[Poloxamer results in increased lipid oxidation] which results in increased abundance of Thiobarbituric Acid Reactive Substances], in Liver (PMID 29071762)
- carvacrol promotes the reaction [Simvastatin inhibits the reaction [[Poloxamer results in increased lipid oxidation] which results in increased abundance of Thiobarbituric Acid Reactive Substances]], in Liver (PMID 29071762)
- Catechin inhibits the reaction [[[NADP co-treated with adenosine diphosphate-ferric chelate] results in increased lipid oxidation] which results in increased abundance of Thiobarbituric Acid Reactive Substances], in Microsomes, Liver (PMID 12738181)
- [Chlorpyrifos results in increased lipid oxidation] which results in increased abundance of Thiobarbituric Acid Reactive Substances, in Lymphocytes (PMID 27941166)
- [[Cholesterol, Dietary co-treated with Cholic Acid] results in increased lipid oxidation] which results in increased abundance of Thiobarbituric Acid Reactive Substances, in Plasma (PMID 33845646)
- [[Cholesterol, Dietary co-treated with Cholic Acid] results in increased lipid oxidation] which results in increased abundance of Thiobarbituric Acid Reactive Substances, in Heart (PMID 33845646)
- [cobaltous chloride results in increased lipid oxidation] which results in increased abundance of Thiobarbituric Acid Reactive Substances, in Liver (PMID 19819122)
- coenzyme Q10 inhibits the reaction [[Dichlorvos results in increased lipid oxidation] which results in increased abundance of Thiobarbituric Acid Reactive Substances], in Liver, Hepatocytes, Cells, Cultured (PMID 29143438)
- corilagin inhibits the reaction [[Methylnitronitrosoguanidine results in increased lipid oxidation] which results in increased abundance of Thiobarbituric Acid Reactive Substances], in Stomach (PMID 35103375)
- corilagin inhibits the reaction [[Methylnitronitrosoguanidine results in increased lipid oxidation] which results in increased abundance of Thiobarbituric Acid Reactive Substances], in Liver (PMID 35103375)
- costus absolute inhibits the reaction [[cupric oxide analog results in increased lipid oxidation] which results in increased abundance of Thiobarbituric Acid Reactive Substances], in Myocardium (PMID 36286243)
- [cupric oxide analog results in increased lipid oxidation] which results in increased abundance of Thiobarbituric Acid Reactive Substances, in Myocardium (PMID 36286243)
- [cyfluthrin affects lipid oxidation] which results in increased abundance of Thiobarbituric Acid Reactive Substances, in Liver (PMID 35126122)
- diallyl trisulfide inhibits the reaction [[Arsenic results in increased lipid oxidation] which results in increased abundance of Thiobarbituric Acid Reactive Substances], in Mitochondria, Liver (PMID 24295472)
- diallyl trisulfide inhibits the reaction [[Arsenic results in increased lipid oxidation] which results in increased abundance of Thiobarbituric Acid Reactive Substances], in Liver (PMID 25062976)
- [Dichlorvos results in increased lipid oxidation] which results in increased abundance of Thiobarbituric Acid Reactive Substances, in Liver, Hepatocytes, Cells, Cultured (PMID 29143438)
- [[Dietary Fats co-treated with Streptozocin] results in increased lipid oxidation] which results in increased abundance of Thiobarbituric Acid Reactive Substances, in Plasma (PMID 36169646)
- [Dietary Fats results in increased lipid oxidation] which results in increased abundance of Thiobarbituric Acid Reactive Substances, in Serum (PMID 30372826)
- dihydroresveratrol inhibits the reaction [[iron(II)-ascorbic acid complex results in increased lipid oxidation] which results in increased abundance of Thiobarbituric Acid Reactive Substances], in Microsomes, Liver (PMID 11316812)
- Dimercaprol inhibits the reaction [[sodium arsenite results in increased lipid oxidation] which results in increased abundance of Thiobarbituric Acid Reactive Substances], in Brain (PMID 23921152)
- epigallocatechin gallate inhibits the reaction [[Ethanol results in increased lipid oxidation] which results in increased abundance of Thiobarbituric Acid Reactive Substances], in Liver (PMID 20020850)
- epigallocatechin gallate inhibits the reaction [[Ethanol results in increased lipid oxidation] which results in increased abundance of Thiobarbituric Acid Reactive Substances], in Plasma (PMID 20020850)
- epigallocatechin gallate promotes the reaction [Sulindac inhibits the reaction [[1,2-Dimethylhydrazine results in increased lipid oxidation] which results in increased abundance of Thiobarbituric Acid Reactive Substances]], in Serum (PMID 29999212)
- epigallocatechin gallate promotes the reaction [Sulindac inhibits the reaction [[1,2-Dimethylhydrazine results in increased lipid oxidation] which results in increased abundance of Thiobarbituric Acid Reactive Substances]], in Colon (PMID 29999212)
- estradiol 3-benzoate inhibits the reaction [[[Oxygen deficiency co-treated with Blood Glucose deficiency] results in increased lipid oxidation] which results in increased abundance of Thiobarbituric Acid Reactive Substances], in Kidney (PMID 27363640)
- [estradiol 3-benzoate results in increased lipid oxidation] which results in increased abundance of Thiobarbituric Acid Reactive Substances, in Testis (PMID 24316378)
- Estradiol inhibits the reaction [[Nerve Growth Factors deficiency results in increased lipid oxidation] which results in increased abundance of Thiobarbituric Acid Reactive Substances], in Hippocampus, Neurons, Cells, Cultured (PMID 10428045)
- [Ethambutol affects lipid oxidation] which results in increased abundance of Thiobarbituric Acid Reactive Substances, in Testis (PMID 27334974)
- [Ethanol results in increased lipid oxidation] which results in increased abundance of Thiobarbituric Acid Reactive Substances, in Stomach (PMID 18506933)
- [Ethanol results in increased lipid oxidation] which results in increased abundance of Thiobarbituric Acid Reactive Substances, in Liver (PMID 20020850)
- [Ethanol results in increased lipid oxidation] which results in increased abundance of Thiobarbituric Acid Reactive Substances, in Plasma (PMID 20020850)
- Eugenol inhibits the reaction [[Arsenic Trioxide results in increased lipid oxidation] which results in increased abundance of Thiobarbituric Acid Reactive Substances], in Heart (PMID 28494415)
- [[Fenitrothion co-treated with Potassium Dichromate] results in increased lipid oxidation] which results in increased abundance of Thiobarbituric Acid Reactive Substances, in Testis (PMID 30578656)
- [Fenitrothion results in increased lipid oxidation] which results in increased abundance of Thiobarbituric Acid Reactive Substances, in Testis (PMID 30578656)
- [Fenitrothion results in increased lipid oxidation] which results in increased abundance of Thiobarbituric Acid Reactive Substances, in Brain (PMID 30639957)
- [Fenitrothion results in increased lipid oxidation] which results in increased abundance of Thiobarbituric Acid Reactive Substances, in Liver (PMID 30639957)
- [Fenitrothion results in increased lipid oxidation] which results in increased abundance of Thiobarbituric Acid Reactive Substances, in Kidney (PMID 30639957)
- [[ferrous chloride co-treated with Ascorbic Acid] results in increased lipid oxidation] which results in increased abundance of Thiobarbituric Acid Reactive Substances, in Brain, Subcellular Fractions (PMID 23238474)
- [Fructose results in increased lipid oxidation] which results in increased abundance of Thiobarbituric Acid Reactive Substances, in Liver (PMID 22627169, 25679220)
- [Fructose results in increased lipid oxidation] which results in increased abundance of Thiobarbituric Acid Reactive Substances, in Jejunum (PMID 31005848)
- Genistein inhibits the reaction [[mono-(2-ethylhexyl)phthalate results in increased lipid oxidation] which results in increased abundance of Thiobarbituric Acid Reactive Substances], in Sertoli Cells, Cells, Cultured (PMID 29259978)
- geraniol inhibits the reaction [[Fructose results in increased lipid oxidation] which results in increased abundance of Thiobarbituric Acid Reactive Substances], in Liver (PMID 25679220)
- geraniol inhibits the reaction [[Fructose results in increased lipid oxidation] which results in increased abundance of Thiobarbituric Acid Reactive Substances], in Jejunum (PMID 31005848)
- Glyburide inhibits the reaction [[Streptozocin affects lipid oxidation] which results in increased abundance of Thiobarbituric Acid Reactive Substances], in Plasma (PMID 26286522)
- Grape Seed Extract inhibits the reaction [[Arsenic results in increased lipid oxidation] which results in increased abundance of Thiobarbituric Acid Reactive Substances], in Kidney (PMID 24348802)
- Grape Seed Proanthocyanidins inhibits the reaction [[[Cadmium Chloride results in increased abundance of Cadmium] which affects lipid oxidation] which results in increased abundance of Thiobarbituric Acid Reactive Substances], in Plasma (PMID 26089033)
- idebenone inhibits the reaction [[Streptozocin results in increased lipid oxidation] which results in increased abundance of Thiobarbituric Acid Reactive Substances], in Heart (PMID 28648635)
- [Indomethacin results in increased lipid oxidation] which results in increased abundance of Thiobarbituric Acid Reactive Substances, in Liver (PMID 30252991)
- [Indomethacin results in increased lipid oxidation] which results in increased abundance of Thiobarbituric Acid Reactive Substances, in Kidney (PMID 30252991)
